Organism: Phaseolus vulgaris (Kidney bean) (French bean)

Sub-pathway: CDP-diacylglycerol from sn-glycerol 3-phosphate
Step 1 of 3: Glycerol-3-phosphate acyltransferase, chloroplastic, gene PLSB, UniProt Q43822, EC 2.3.1.15
  sn-glycerol 3-phosphate + an acyl-CoA = a 1-acyl-sn-glycero-3-phosphate + CoA [RHEA:15325]
  Location: Plastid, chloroplast stroma

Pathway: CDP-diacylglycerol biosynthesis (phospholipid metabolism) in Phaseolus vulgaris (Kidney bean) (French bean).
